Pals2 (MGI:MGI:1927340)
Organism: Mus musculus
Type: Gene Ontology causal activity model

Annotated activities:
- Pals2 has GMP kinase activity [sequence similarity: PMID 10753959]
- Pals2 has protein binding; input Amot [physical interaction: PMID 18824598]
Other statements:
- Pals2 (located in membrane) [sequence similarity: PMID 10753959]
- Pals2 (located in plasma membrane) [direct assay: PMID 10753959]